Relations of Homo sapiens AFAP1 in PhosphoSitePlus, through Pathway Commons

AFAP1 has its phosphorylation controlled by PRKCA [PMID 18577577, 18669648, 21712546, 21983960, 22617229, 23749302 and 4 more]; SRC [PMID 9655255, 21983960, 25884760].